MNXR187788: reaction in the MetaNetX namespace

Reaction: 2 H(+) (MNXM1) + 2 Reduced-ferredoxins (MNXM681091) + O2 (MNXM735438) + 1-(9Z,12Z-octadecadienoyl)-2-hexadecanoyl-3-beta-D-galactosyl-sn-glycerol (MNXM7974) = 2 Oxidized-ferredoxins (MNXM588581) + 1-18:2-2-16:1-monogalactosyldiacylglycerol (MNXM6593) + 2 H2O (WATER)
Mass and charge balanced.
Compounds:
- H(+) (MNXM1; mnx:PROTON), H, charge 1, SMILES [H+]
- Reduced-ferredoxins (MNXM681091; seedM:cpd28082), Fe2S2*8, charge 5, SMILES [*][*][Fe+2]1([*][*])S[Fe+3]([*][*])([*][*])S1
- O2 (MNXM735438; chebi:15379), O2, charge 0, SMILES O=O
- 1-(9Z,12Z-octadecadienoyl)-2-hexadecanoyl-3-beta-D-galactosyl-sn-glycerol (MNXM7974; slm:000500531), C43H78O10, charge 0, SMILES CCCCC/C=C\C/C=C\CCCCCCCC(=O)OC[C@H](CO[C@@H]1O[C@H](CO)[C@H](O)[C@H](O)[C@H]1O)OC(=O)CCCCCCCCCCCCCCC
- Oxidized-ferredoxins (MNXM588581; seedM:cpd27757), Fe2S2*8, charge 6, SMILES [*][*][Fe+3]1([*][*])S[Fe+3]([*][*])([*][*])S1
- 1-18:2-2-16:1-monogalactosyldiacylglycerol (MNXM6593; metacycM:CPD-8075), C43H76O10, charge 0, SMILES CCCCC/C=C\C/C=C/CCCCCCCC(=O)OC[C@H](CO[C@@H]1O[C@H](CO)[C@H](O)[C@H](O)[C@H]1O)OC(=O)CCCCC/C=C\CCCCCCCC
- H2O (WATER; mnx:WATER), H2O, charge 0, SMILES [H]O[H]

The same reaction in each source database:
- ModelSEED rxn48056: O2 + 2 H+ + 1-(9Z,12Z-octadecadienoyl)-2-hexadecanoyl-3-O-beta-D-galactosyl-sn-glycerol + 2 Reduced-ferredoxins = 2 H2O + 1-(9Z,12Z-octadecadienoyl)-2-(7Z-hexadecenoyl)-3-O-beta-D-galactosyl-sn-glycerol + 2 Oxidized-ferredoxins
